crotonobetainyl-CoA (cpd15441) in ModelSEED biochemistry

formula C28H44N8O17P3S, charge -3, mass 890.0; SMILES CC(C)(COP(=O)([O-])OP(=O)([O-])OC[C@H]1O[C@@H](n2cnc3c(N)ncnc32)[C@H](O)[C@@H]1OP(=O)([O-])[O-])[C@@H](O)C(=O)NCCC(=O)NCCSC(=O)/C=C/C[N+](C)(C)C; InChIKey WAUPBDVHJXXZGW-HXPULJKESA-K

Synonyms: (E)-4-(Trimethylammonio)but-2-enoyl-CoA; (E)-4-(trimethylammonio)but-2-enoyl-CoA; (E)-4-(trimethylammonio)but-2-enoyl-CoA trianion; crotonobetainyl-CoA trianion; crotonobetainyl-CoA(3-); crotonobetainyl-coenzyme A trianion; crotonobetainyl-coenzyme A(3-)

KEGG C20748; MetaCyc CROTONOBETAINYL-COA; ChEBI 60933; BiGG ctbtcoa

Formed in:
- crotonobetaine + Carnitinyl-CoA => Carnitine + crotonobetainyl-CoA (rxn08257)
- Carnitinyl-CoA <=> H2O + crotonobetainyl-CoA (rxn08258, EC 4.2.1.-, 4.2.1.149)
- ATP + CoA + crotonobetaine => ADP + Phosphate + crotonobetainyl-CoA (rxn08269)
- gamma-butyrobetainyl-CoA + Acceptor <=> crotonobetainyl-CoA + Donor-H2 (rxn19329, EC 1.3.99.-)
- gamma-butyrobetainyl-CoA + ETF-Oxidized <=> crotonobetainyl-CoA + ETF-Reduced (rxn42564, EC 1.3.8.13)
- ATP + CoA + 4-(Trimethylammonio)but-2-enoate <=> PPi + AMP + crotonobetainyl-CoA (rxn49925)
- H+ + gamma-butyrobetainyl-CoA + oxidized [electron-transfer flavoprotein] <=> Reduced electron-transferring flavoprotein + crotonobetainyl-CoA (rxn53177)
Consumed in:
- H2O + crotonobetainyl-CoA => CoA + H+ + 4-(Trimethylammonio)but-2-enoate (rxn19330, EC 6.3.2.-)
- Carnitine + crotonobetainyl-CoA <=> 4-(Trimethylammonio)but-2-enoate + Carnitinyl-CoA (rxn40390, EC 2.8.3.21)
- FADH2 + crotonobetainyl-CoA => FAD + gamma-butyrobetainyl-CoA (rxn60406)